Syndromes of Thrombotic Microangiopathy: A Critical Appraisal on Complement Dysregulation
The Syndromes of Thrombotic Microangiopathy: A Critical Appraisal on Complement Dysregulation. Sjoerd A. M. E. G. Timmermans, et al. J Clin Med. 2021 Jul;10(14):3034. PMC8307963, F2

Schematic overview of complement activation and regulation in health and disease. (A) The complement system can be initiated via the classical (C1qrs), lectin (MBL), and alternative pathways (C3), converging to C3. The alternative pathway is a spontaneously and continuously active surveillance system operating in the circulation and on the cell surface. C3 (H2O) binds factor B (fB) and factor D (fD), and the latter cleaves fB into Bb, the serine esterase that cleaves C3 into C3a and C3b. C3’s thioester domain located in C3b can bind to the cell surface (e.g., microbes), providing a platform to form the C3 convertase of the alternative pathway (i.e., C3Bb) to cleave more C3, activating an amplification loop. Next, additional C3b can shift the C3 convertase to a C5 convertase, cleaving C5 into C5a and C5b, activating the terminal complement pathway. C5a and, to a lesser extent, C3a attract leukocytes to the site of complement activation. C5b can bind C6, C7, C8, and various C9 molecules to form the lytic C5b9 (i.e., membrane attack complex) on cells. Host cells, including the endothelium, are protected from the harmful effects of complement activation by factor I, factor H, and CD46 (also known as membrane cofactor protein); these proteins have decay-accelerating and cofactor activities, leading to factor I-mediated cleavage of C3b into inactivated proteins. (Normal ex vivo C5b9 formation on perturbed human microvascular endothelial cells of dermal origin (HMEC–1) indicates normal complement regulation.). (B) In C-TMA, rare variants in complement genes (i.e., loss of function of factor I, factor H, or CD46 (thin red lines); gain of function of C3 or CFB (green lines)) and/or autoantibodies targeting complement regulatory proteins result in unrestrained complement activation, formation of C5b9 on the endothelium, and a procoagulant environment that triggers thrombosis. (Massive ex vivo C5b9 formation on perturbed HMEC–1 indicates unrestrained C5 activation.) fP, properdin.

Possible Homo sapiens genes, matched automatically to the figure's text: C3, C4B, C9, CD46
Possible Mus musculus genes, matched automatically to the figure's text: H20, C3, C4b, C9, tp, Cd46
